Automatic matches of the figure's words to Homo sapiens gene names (unchecked): RBX1, CUL3, CP, GSK3B, KEAP1, SKP1
Automatic matches of the figure's words to Mus musculus gene names (unchecked): Rbx1, Cul3, Cp, Gsk3b, Aem1, 106821731, Keap1, Skp1

Caption: Targeting Keap1-Nrf2 signaling pathway for pancreatic cancer prevention and therapy. Several strategies have been proposed to target the Nrf2 signaling pathway in human pancreatic cancer: (1) modulating Nrf2 expression at the transcriptional level, (2) modulating the Nrf2 activity by targeting its upstream activators and stabilizers, (3) affecting the nuclear translocation of Nrf2, (4) targeting the Keap1-Nrf2 binding for modulating Nrf2 protein stability, (5) targeting the β-TrCP-Nrf2 binding or the HRD1-Nrf2 binding and modulating Nrf2 ubiquitination and degradation, (6) modulating the binding of Nrf2 with its co-activators in the nucleus, and (7) modulating the binding of Nrf2 with its downstream target genes. Many small-molecule Nrf2 activators and inhibitors have been discovered and shown efficacy in pancreatic cancer cells in vitro and in vivo
Paper: Dual roles and therapeutic potential of Keap1-Nrf2 pathway in pancreatic cancer: a systematic review. Jiang-Jiang Qin, et al. Cell Commun Signal. 2019;17:121. PMC6740038, F4
Pathway figure: Targeting Keap1-Nrf2 signaling pathway for pancreatic cancer prevention and therapy
